CYP2C9, cytochrome P450, family 2, subfamily C, polypeptide 9 (Homo sapiens)
============================================================

Lipid-related gene in the LIPID MAPS Proteome Database (LMP006702). Gene ID 1559. UniProt P11712.

Synonyms: CPC9; CYP2C; CYP2C10; CYPIIC9; P450IIC9
Alternate names: cytochrome P450 2C9; cytochrome P-450MP; cytochrome P450 PB-1; microsomal monooxygenase; xenobiotic monooxygenase; flavoprotein-linked monooxygenase; cytochrome P-450 S-mephenytoin 4-hydroxylase
Map Location: 10q24
EC Number: 1.14.13.-
Summary: This gene encodes a member of the cytochrome P450 superfamily of enzymes. The cytochrome P450 proteins are monooxygenases which catalyze many reactions involved in drug metabolism and synthesis of cholesterol, steroids and other lipids. This protein localizes to the endoplasmic reticulum and its expression is induced by rifampin. The enzyme is known to metabolize many xenobiotics, including phenytoin, tolbutamide, ibuprofen and S-warfarin. Studies identifying individuals who are poor metabolizers of phenytoin and tolbutamide suggest that this gene is polymorphic. The gene is located within a cluster of cytochrome P450 genes on chromosome 10q24. [provided by RefSeq, Jul 2008]
Catalytic Activity: (+)-(R)-limonene + NADPH + O(2) = (+)-trans- carveol + NADP(+) + H(2)O.
Catalytic Activity: (-)-(S)-limonene + NADPH + O(2) = (-)-perillyl alcohol + NADP(+) + H(2)O.
Catalytic Activity: (-)-(S)-limonene + NADPH + O(2) = (-)-trans- carveol + NADP(+) + H(2)O.
Cofactor: Name=heme; Xref=ChEBI
Function: Cytochromes P450 are a group of heme-thiolate monooxygenases. In liver microsomes, this enzyme is involved in an NADPH-dependent electron transport pathway. It oxidizes a variety of structurally unrelated compounds, including steroids, fatty acids, and xenobiotics. This enzyme contributes to the wide pharmacokinetics variability of the metabolism of drugs such as S- warfarin, diclofenac, phenytoin, tolbutamide and losartan.
Induction: By rifampicin.
Similarity: Belongs to the cytochrome P450 family.
Subcellular Location: Endoplasmic reticulum membrane; Peripheral membrane protein. Microsome membrane; Peripheral membrane protein.
KEGG pathways: Chemical carcinogenesis; Serotonergic synapse
GO function: caffeine oxidase activity (IDA); drug binding (IDA); heme binding (IEA); iron ion binding (IEA); monooxygenase activity (NAS); oxidoreductase activity (IDA); (R)-limonene 6-monooxygenase activity (IEA); (S)-limonene 6-monooxygenase activity (IEA); (S)-limonene 7-monooxygenase activity (IEA); steroid hydroxylase activity (IMP)
GO process: arachidonic acid metabolic process (TAS); cellular amide metabolic process (IDA); drug catabolic process (IMP); drug metabolic process (IMP); epoxygenase P450 pathway (TAS); exogenous drug catabolic process (IDA); monocarboxylic acid metabolic process (IDA); monoterpenoid metabolic process (IDA); omega-hydroxylase P450 pathway (TAS); oxidation-reduction process (IDA); oxidative demethylation (IDA); small molecule metabolic process (TAS); steroid metabolic process (IMP); urea metabolic process (IDA); xenobiotic metabolic process (TAS)
GO component: endoplasmic reticulum membrane (TAS); intracellular membrane-bounded organelle (IDA)
Domains: Cytochrome P450; Cytochrome P450, E-class, group I; Cytochrome P450, conserved site